Reaction: 5-hydroxyindoleacetaldehyde:oxygen oxidoreductase
KEGG reaction R04904

Equation:
5-Hydroxyindoleacetaldehyde + Oxygen + H2O <=> 5-Hydroxyindoleacetate + Hydrogen peroxide

Compounds:
H2O (C00001, H2O)
Oxygen (C00007, O2)
Hydrogen peroxide (C00027, H2O2)
5-Hydroxyindoleacetaldehyde (C05634, C10H9NO2)
5-Hydroxyindoleacetate (C05635, C10H9NO3)

Substrate-product pairs:
5-Hydroxyindoleacetaldehyde / 5-Hydroxyindoleacetate (RC00080)
Oxygen / Hydrogen peroxide (RC02755)

Pathways:
Tryptophan metabolism (map00380)
Metabolic pathways (map01100)

Enzymes:
aldehyde oxidase (EC 1.2.3.1)

Orthologs:
aldehyde oxidase (AOX, K00157): human AOX1
